Malonyl-CoA biosynthesis in Listeria monocytogenes serotype 4b (strain CLIP80459)

Class: Lipid metabolism

Sub-pathway: malonyl-CoA from acetyl-CoA
Step 1 of 1: Acetyl-coenzyme A carboxylase carboxyl transferase subunit alpha, gene accA (Lm4b_01583), UniProt C1KVL9, EC 2.1.3.15
  N(6)-carboxybiotinyl-L-lysyl-[protein] + acetyl-CoA = N(6)-biotinyl-L-lysyl-[protein] + malonyl-CoA [RHEA:54728]
  Location: Cytoplasm
  Function: Component of the acetyl coenzyme A carboxylase (ACC) complex. First, biotin carboxylase catalyzes the carboxylation of biotin on its carrier protein (BCCP) and then the CO(2) group is transferred by the carboxyltransferase to acetyl-CoA to form malonyl-CoA.
  Evidence for the pathway: by sequence model
Step 1 of 1: Acetyl-coenzyme A carboxylase carboxyl transferase subunit beta, gene accD (Lm4b_01584), UniProt C1KVM0, EC 2.1.3.15
  N(6)-carboxybiotinyl-L-lysyl-[protein] + acetyl-CoA = N(6)-biotinyl-L-lysyl-[protein] + malonyl-CoA [RHEA:54728]
  Cofactors: Zn(2+)
  Location: Cytoplasm
  Evidence for the pathway: by sequence model
